Alpiniae oxyphyllae fructus possesses neuroprotective effects on H2O2 stimulated PC12 cells via regulation of the PI3K/Akt signaling Pathway
Alpiniae oxyphyllae fructus possesses neuroprotective effects on H2O2 stimulated PC12 cells via regulation of the PI3K/Akt signaling Pathway. Ruolan Li, et al. Front Pharmacol. 2022;13:966348. PMC9454318, F14

Molecular mechanism of the protective effect of AOF. AOF possesses protective potentials on H2O2-stimulated PC12 cells through suppression of oxidative stress-induced apoptosis via regulation of the PI3K/Akt signal pathway.

Candidate Homo sapiens genes, from OCR of the figure and alias matching: PIK3CA, PIK3CB, PIK3CD, PIK3CG, PIK3R3, PIK3R4, PIK3R5, PIK3R6, PIK3R1, PIK3R2, AKT1, AKT2, AKT3, BAX, CASP1, CASP2, CASP4, CASP5, CASP6, CASP8, CASP9, CASP10, CASP12, CASP14, CASP3, CASP7, BCL2
